Gold Alloys
Mus musculus, Comparative Toxicogenomics Database, MeSH D006047

Gold Alloys analog results in increased expression of mRNA:
- Cyp3a11, Trp53 (PMID 22486372)
